# UTP--glucose-1-phosphate uridylyltransferase (Probable UTP--glucose-1-phosphate uridylyltransferase, YHL012W, UniProt P38709)

Organism: Saccharomyces cerevisiae S288C
EC: 2.7.7.9
Copies in the complex: 8

## Function
Plays a central role as a glucosyl donor in cellular metabolic pathways.

## Reactions catalysed
Glucose 1-phosphate + Uridine triphosphate => Uridine diphosphate glucose + Pyrophosphate